Pathway figure: Endocytosis of Hxt6 induced by distinct signals
Paper: Endocytosis of nutrient transporters in fungi: The ART of connecting signaling and trafficking. Cláudia Barata-Antunes, et al. Comput Struct Biotechnol J. 2021;19:1713-1737. PMC8050425, F2

Caption: Endocytosis of Hxt6 induced by distinct signals. (A) Hxt6 degradation induced by glucose addition to cells grown on glucose limiting conditions is controlled by the Snf1/AMPK pathway. In glucose-limiting conditions, Hxt6 and Rod1/Art4 are inactive. Glucose addition triggers PP1 phosphatase (Glc7/Reg1) activation, resulting in Snf1 dephosphorylation and the release of Rod1 from 14 to 3-3 proteins. Rod1 is then continuously ubiquitylated by Rsp5 , , but Ubp2 and Ubp15 lead to Rod1 deubiquitylation, preventing its subsequent proteasomal degradation . Rod1-Rsp5 complexes promote the transporter ubiquitylation and its subsequently degradation in the vacuole , . (B) Hxt6 internalization in response to prolonged growth in glucose starvation conditions. During prolonged growth in glucose starvation conditions (e.g., growth in lactic acid, 0.5%, w/v, pH 5.0, for 24 h), Snf1 kinase is active and inhibits Mig1/Mig2 repressors by phosphorylation, preventing them from binding to CRS2 promoter and resulting in CRS2 derepression. The increase in CRS2 transcription elevates Crs2 protein levels and the consequent formation of Rsp5-Crs2 complexes. This ultimately leads to Hxt6 ubiquitylation and degradation through the MVB pathway. In contrast, upon a pulse of glucose (2%, w/v), PP1 phosphatase (Glc7/Reg1) dephosphorylates and inactivates Snf1, which can no longer phospho-inhibit Mig1/Mig2, resulting in CRS2 repression. At the posttranslational level, Crs2 protein is inactivated by phosphorylation, possibly by PKA kinase, leading to its association with 14–3-3 proteins and its deubiquitylation . Ub, ubiquitylation; P, phosphorylation; PM, plasma membrane. Dashed lines represent predicted regulation and signals (+) and (-) represent activation and inhibition, respectively.
